Organism: Escherichia coli (strain SE11)

Sub-pathway: glutathione from L-cysteine and L-glutamate
Step 1 of 2: Glutamate--cysteine ligase, gene gshA (ECSE_2941), UniProt B6I679, EC 6.3.2.2
  L-cysteine + L-glutamate + ATP = gamma-L-glutamyl-L-cysteine + ADP + phosphate + H(+) [RHEA:13285]
  Evidence for the pathway: by sequence model

Pathway: glutathione biosynthesis (sulfur metabolism) in Escherichia coli (strain SE11).
